# Putative sugar kinase (SGR_1272, UniProt B1VVB7)

Organism: not recorded

## Reactions catalysed
Adenosine triphosphate + D-Glucose <=> Adenosine diphosphate + Glucose 6-phosphate